Organism: Mus musculus
Source: miRTarBase
Content: experimentally tested microRNA to target interactions; genes are those of the organism named

Repressed targets with strong evidence (1):
- Dkk3 (dickkopf WNT signaling pathway inhibitor 3): Luciferase reporter assay, Western blotting, ChIP-seq, qRT-PCR; PMID 33723747

microRNA: hsa-miR-25-3p
